Organism: Chrysosplenium americanum (American golden saxifrage)

Member: Chalcone synthase, gene CHS, UniProt O04220, EC 2.3.1.74
  (E)-4-coumaroyl-CoA + 3 malonyl-CoA + 3 H(+) = 2',4,4',6'-tetrahydroxychalcone + 3 CO2 + 4 CoA [RHEA:11128]
  Function: The primary product of this enzyme is 4,2',4',6'-tetrahydroxychalcone (also termed naringenin-chalcone or chalcone) which can under specific conditions spontaneously isomerize into naringenin.

Pathway: flavonoid biosynthesis (secondary metabolite biosynthesis) in Chrysosplenium americanum (American golden saxifrage).
